# References for The Rosette Nanotube Porin (RosNT) Family (TC 1.D.149)

Tripathi, P., L. Shuai, H. Joshi, H. Yamazaki, W.H. Fowle, A. Aksimentiev, H. Fenniri, and M. Wanunu. (2020). Rosette Nanotube Porins as Ion Selective Transporters and Single-Molecule Sensors. J. Am. Chem. Soc. 142: 1680-1685.